Organism: Staphylococcus aureus (strain USA300)

Member: N-acetylmuramic acid 6-phosphate etherase, gene murQ (SAUSA300_0193), UniProt Q2FK71, EC 4.2.1.126
  N-acetyl-D-muramate 6-phosphate + H2O = N-acetyl-D-glucosamine 6-phosphate + (R)-lactate [RHEA:26410]
  Function: Specifically catalyzes the cleavage of the D-lactyl ether substituent of MurNAc 6-phosphate, producing GlcNAc 6-phosphate and D-lactate.
  Evidence for the pathway: by sequence model

Pathway: N-acetylmuramate degradation (amino-sugar metabolism) in Staphylococcus aureus (strain USA300).
